MNXR116710: RXN-11114.c

Reaction: S-adenosyl-L-homocysteine + NADP(+) + pyochelin I + 4 H2O = S-adenosyl-L-methionine + H(+) + salicylate + 2 L-cysteine + NADPH
Mass and charge balanced.

The same reaction in each source database:
- MetaCyc RXN-11114: S-adenosyl-L-methionine + salicylate + 2 L-cysteine + NADPH => pyochelin + S-adenosyl-L-homocysteine + NADP+ + 4 H2O
- ModelSEED rxn21407 (RXN-11114.c): NADPH + S-Adenosyl-L-methionine + 2 L-Cysteine + SALC = 4 H2O + NADP + S-Adenosyl-homocysteine + Pyochelin
